Pathway: pyridoxine 5'-phosphate biosynthesis
Organism: Burkholderia multivorans (strain ATCC 17616 / 249)

Class: Cofactor biosynthesis

Sub-pathway: pyridoxine 5'-phosphate from D-erythrose 4-phosphate
Step 3 of 5: Phosphoserine aminotransferase, gene serC (Bmul_2262), UniProt A9ADV9, EC 2.6.1.52
  O-phospho-L-serine + 2-oxoglutarate = 3-phosphooxypyruvate + L-glutamate [RHEA:14329]
  4-(phosphooxy)-L-threonine + 2-oxoglutarate = (R)-3-hydroxy-2-oxo-4-phosphooxybutanoate + L-glutamate [RHEA:16573]
  Cofactors: pyridoxal 5'-phosphate
  Location: Cytoplasm
  Evidence for the pathway: by sequence model
